One subsystem of OptFlux repository model iMF721, a genome-scale metabolic model of an organism that the file does not name: 1 reaction and 3 genes.
The model file names no subsystems; reactions are grouped by the subsystem or pathway that their identifiers have in BiGG, VMH, KEGG or MetaCyc, so a group may be only a fragment of its pathway.

reaction | equation | compartment | EC | gene rule | PMID
4-Nitrophenyl phosphate phosphohydrolase | H2O + 4-Nitrophenyl phosphate => Phosphate + H+ + PNP | cytosol | 3.1.3.1 | PSHAa2977 and PSHAa2976 and PSHAb0500 | -

Subsystem: Aminobenzoate degradation